Caption: Schematic model of gland morphogenesis pathway in cotton stem and petiole. Illustration of gland formation regulated by a complex gene network in stems. GoSPGF binds to GoPGF promoter's AGAC motif, enhancing expression of GoPGF, which regulates gland morphogenesis through binding to G‐Box/MYC motif of WRKY promoters
Paper: The GoSPGF‐GoPGF‐GhWRKYs transcriptional cascade positively regulates pigment gland formation in the stem of upland cotton. Yihao Zang, et al. Plant Biotechnol J. 2025 Oct;23(10). PMC12483983, F8
Pathway figure: Gland morphogenesis pathway in cotton stem and petiole
